[thyroglobulin]-3,5,3'-triiodo-L-thyronine (Thyroglobulin, TG, UniProt P01266)

Organism: Homo sapiens
Cofactors: Liothyronine

Function:
Precursor of the iodinated thyroid hormones thyroxine (T4) and triiodothyronine (T3).

Reactions it takes part in:
2 [thyroglobulin]-3,5-diiodo-L-tyrosine + Hydrogen peroxide => [thyroglobulin]-3,5,3'-triiodo-L-thyronine + [thyroglobulin]-aminoacrylate + 2 Water; catalysed by Thyroid peroxidase
[thyroglobulin]-3,5,3'-triiodo-L-thyronine + Iodide + Hydrogen peroxide => [thyroglobulin]-thyroxine + 2 Water; catalysed by Thyroid peroxidase
[thyroglobulin]-3,5,3'-triiodo-L-thyronine => Thyroglobulin + Liothyronine